Organism: Salmonella paratyphi A (strain AKU_12601)

Member: Nitric oxide reductase FlRd-NAD(+) reductase, gene norW (SSPA2513), UniProt B5BEP9, EC 1.18.1.-
  2 reduced [nitric oxide reductase rubredoxin domain] + NAD(+) + H(+) = 2 oxidized [nitric oxide reductase rubredoxin domain] + NADH [RHEA:42960]
  Cofactors: FAD
  Location: Cytoplasm
  Evidence for the pathway: by sequence model

Pathway: nitric oxide reduction (nitrogen metabolism) in Salmonella paratyphi A (strain AKU_12601).
